DTX1
Type: protein
Organism: Homo sapiens
Identifier: Q86Y01
Protein name: E3 ubiquitin-protein ligase DTX1

Targets:
- DTX1 down-regulates TCF3 (indirect). PMID 9528794
- DTX1 up-regulates EP300 by binding. PMID 11564735
- DTX1 down-regulates ASCL1 by binding. PMID 11564735
- DTX1 increases the expression of ERBB2 by transcriptional regulation (indirect). PMID 16554461
- DTX1 up-regulates the activity of NOTCH (protein family) by ubiquitination. PMID 22162134
- DTX1 up-regulates the activity of NOTCH1 by ubiquitination. PMID 11226752, PMID 22162134, PMID 11153911